The uremic toxin indoxyl sulfate accumulates in patients with chronic kidney disease on hemodialysis
Uremic toxins activate macrophages: implications for atherosclerosis in chronic kidney disease. Friedrich F. Hoyer, et al. Circulation. 2019 Jan 2;139(1):97-100. PMC6394415, Figure 1

The uremic toxin indoxyl sulfate accumulates in patients with chronic kidney disease on hemodialysis. Macrophages in atherosclerotic lesions take up indoxyl sulfate via OATP2B1. Indoxyl sulfate increases USP5 which inhibits the ubiquitin proteasome pathway. Dll4 levels increase due to impaired degradation and activate NOTCH receptors on macrophages in proximity. NOTCH-ICD translocates into the nucleus and induces transcription of proinflammatory cytokines, which further aggravate atherosclerotic lesion development. OATP2B1: Organic anion transporting polypeptide P2B1. USP5: Ubiquitin specific peptidase 5. UPP: Ubiquitin proteasome pathway. Dll4: Delta-like ligand 4. ICD: Intracellular domain. IL1β: Interleukin 1-beta. MCP1: Monocyte chemoattractant protein 1.

Possible Homo sapiens genes, matched automatically to the figure's text: CCL2, NOTCH4, NOTCH2, NOTCH3, NOTCH1, SLCO2B1
